Pathway figure: Comprehensive mechanism by which Irisin influences fibrosis Via Sirtuin 1 (Sirt1), peroxisome proliferator-activated receptor gamma coactivator 1-alpha (PGC-1A)/nuclear respiratory factor 1 (NRF-1), and related pathways
Paper: From Skeletal Muscle to Myocardium: Molecular Mechanisms of Exercise-Induced Irisin Regulation of Cardiac Fibrosis. Zhao Wang, et al. Int J Mol Sci. 2025 Apr;26(8). PMC12026460, F3
Text mining of the figure suggests these Homo sapiens genes: PINK1, SMAD4, SMAD3, SIRT1, NRF1, SMAD7

Caption: Comprehensive mechanism by which Irisin influences fibrosis Via Sirtuin 1 (Sirt1), peroxisome proliferator-activated receptor gamma coactivator 1-alpha (PGC-1α)/nuclear respiratory factor 1 (NRF-1), and related pathways. This figure summarizes how Irisin significantly reduces the expression of fibrosis-related genes by directly inhibiting TGF-β activation and blocking Smad signaling through receptor binding. Additionally, Irisin activates Sirt1, which mediates the deacetylation of Smad3, further suppressing Smad complex formation. By regulating the PGC-1α/NRF-1 pathway, Irisin helps maintain mitochondrial homeostasis, while enhancing mitophagy through the PTEN-induced kinase 1 (PINK1)/Parkin pathway to clear damaged mitochondria and improve intracellular equilibrium. Collectively, these actions inhibit fibrotic progression, mitigate tissue damage, and offer new insights for the treatment of cardiac fibrosis. This figure was created in BioRender. Wang, Z. (2025) https://BioRender.com/s24j371, accessed on 7 April 2025
